Pathway figure: Signaling pathways in hair follicle stem cells
Paper: Regulation of signaling pathways in hair follicle stem cells. Xiaoxiang Wang, et al. Burns Trauma. 2022;10:tkac022. PMC9250793, F5

Caption: Mechanism of PI3K/AKT signaling pathway. When the ligand and receptor bind, PI3K can be activated. Phosphoinositide 3-kinase (PIP3) produced on the plasma membrane binds phosphorylated Thr308 and Ser473 through PI3K-dependent kinase 1 (PDK1) and PI3K-dependent kinase 2 (PDK2), respectively, resulting in AKT (protein kinase B) activation and action on downstream molecules
